Jasmonic acid biosynthesis

Organism: Oryza sativa
Source: Plant Reactome R-OSA-1119332; GO: jasmonic acid biosynthetic process (GO:0009695)

jasmonic acid biosynthesis Jasmonates (JAs) are important intracellular regulators mediating diverse developmental processes, such as seed germination, flower and fruit development, leaf abscission, and senescence |CITS[11607536]|. In addition, jasmonates induce plant defense responses against a group of pathogens |CITS [10066616]| and mechanical or herbivorous insect-driven wounding |CITS [1594598]|. In particular, methyl jasmonate (MeJA) has become a strong candidate for airborne signals that mediate interplant communication for defense responses |CITS[11607107]|.
Developed by Gramene.org
References, PMID: 17085685, 1594598, 11607107, 10066616, 11607536, 11287667

Parent pathway: Hormone signaling, transport, and metabolism

Steps in order:

Step 1: a phosphatidylcholine+H2O->a 1-acyl-2-lyso-glycerophosphocholine+linolenate
PC + H2O → 1-acylglycerophosphocholine + ALA
Compartment: cytosol
Catalysed by: phospholipase, A2-type glycerophospholipase activity (EC 3.1.1.4)
A phosphatidylcholine is converted into linolenate by enzymatic activity of phospholipase.
Where:
  PC = 1,2-diacyl-sn-glycero-3-phosphocholine
  ALA = alpha-linolenic acid
  phospholipase = any of phospholipase A2 (LOC_OS03G50030.1) (PLA2-III), phospholipase A2 (LOC_OS11G34440.1) (Os11g0546600), phospholipase A2 (LOC_OS02G58500.1) (PLA2-I)
Leads to: step 2

Step 2: O2+linolenate->13-HPOT
ALA + O2 → 13-HPOT
Compartment: cytosol
Catalysed by: Linoleate 13S-lipoxygenase., linoleate 13S-lipoxygenase activity (EC 1.13.11.12)
Linolenate is converted into 13-HPOT by enzymatic activity of lipoxygenase.
Where:
  13-HPOT = (9Z,11E,13S,15Z)-13-hydroperoxyoctadeca-9,11,15-trienoic acid
  Linoleate 13S-lipoxygenase. = any of lipoxygenase protein (LOC_OS03G08220.1) (Os03g0179900), lipoxygenase protein (LOC_OS04G37430.1) (Os04g0447100), lipoxygenase (LOC_OS02G10120.1) (Os02g0194700), lipoxygenase (LOC_OS08G39850.1) (CM-LOX2), lipoxygenase 2.2 (LOC_OS12G37320.1), lipoxygenase (LOC_OS08G39840.1) (CM-LOX1), lipozygenase protein (LOC_OS12G37350.1), lipoxygenase 2.1 (LOC_OS12G37260.1) (Os12g0559200)
Leads to: step 3
Leads on, in another pathway, to: 13-HPOT->12-oxo-cis-9-dodecenoate+cis-3-hexenal (in 13-LOX and 13-HPL pathway)

Step 3: 13-HPOT->H2O+12,13(S)-epoxylinolenate
13-HPOT → H2O + 12,13(S)-epoxylinolenate
Compartment: cytosol
Catalysed by: allene oxide synthase, allene oxide synthase activity (EC 4.2.1.92)
13-HPOT is converted into 12,13(S)-epoxylinolenate by enzymatic activity of allene oxide synthase.
Where:
  12,13(S)-epoxylinolenate = (9Z,13S,15Z)-12,13-epoxyoctadeca-9,11,15-trienoic acid
  allene oxide synthase = any of allene oxide synthase (LOC_Os02g02000.1) (Os02g0110200), allene oxide synthase (LOC_Os03g12500.1) (CYP74A2), allene oxide synthase (LOC_Os02g12690.1) (CYP74A4), allene oxide synthase (LOC_Os02g12680.1) (CYP74A3), allene oxide synthase (LOC_OS03G55800.1) (CYP74A1)
Leads to: step 4

Step 4: Allene-oxide cyclase
12,13(S)-epoxylinolenate → 12-oxo-cis-10,15-phytodienoate
Compartment: cytosol
Catalysed by: allene oxide cyclase 4 (LOC_OS03G32314.1) (AOC), allene-oxide cyclase activity (EC 5.3.99.6)
12,13(S)-epoxylinolenate by enzymatic activity of allene-oxide cyclase.
Where:
  12-oxo-cis-10,15-phytodienoate = (15Z)-12-oxophyto-10,15-dienoic acid
Leads to: step 5

Step 5: 12-oxophytodienoate reductase
NADPH + 12-oxo-cis-10,15-phytodienoate + H+ → NADP+ + 3-oxo-2-(cis-2'-pentenyl)-cyclopentane-1-octanoate
Compartment: cytosol
Catalysed by: 12-oxophytodienoate reductase (LOC_OS08G35740.1) (OPR7), 12-oxophytodienoate reductase activity (EC 1.3.1.42)
12-oxo-cis-10,15-phytodienoate is converted to 3-oxo-2-(cis-2'-pentenyl)-cyclopentane-1-octanoate by enzymatic activity of 12-oxophytodienoate reductase.
Where:
  3-oxo-2-(cis-2'-pentenyl)-cyclopentane-1-octanoate = 8-[(1R,2R)-3-oxo-2-{(Z)-pent-2-en-1-yl}cyclopentyl]octanoic acid
Leads to: step 6

Step 6: 3-oxo-2-(cis-2'-pentenyl)-cyclopentane-1-octanoate+O2->(+)-7-isojasmonate+acetate
3-oxo-2-(cis-2'-pentenyl)-cyclopentane-1-octanoate + O2 → (+)-7-isojasmonate + CH3COO-
Compartment: cytosol
The conversion of 3-oxo-2-(cis-2'-pentenyl)-cyclopentane-1-octanoate to iso-jasmonate is believed to undergo three cycles of beta-oxidation.
Where:
  (+)-7-isojasmonate = jasmonic acid
  CH3COO- = acetic acid
References, PMID: 17085685
Leads to: step 7

Step 7: (+)-7-isojasmonate->(-)-jasmonate
(+)-7-isojasmonate → (-)-jasmonate
Compartment: cytosol
Leads to: step 8

Step 8: (-)-jasmonate+S-adenosyl-L-methionine->S-adenosyl-L-homocysteine+(-)-jasmonic acid methyl ester
(-)-jasmonate + AdoMet → AdoHcy + (-)-jasmonic acid methyl ester
Compartment: cytosol
(-)-jasmonate is converted into (-)-jasmonic acid methyl ester by enzymatic activity of an unknown gene product.
Where:
  AdoMet = S-adenosyl-L-methionine zwitterion
  AdoHcy = S-adenosyl-L-homocysteine zwitterion
  (-)-jasmonic acid methyl ester = (-)-methyl jasmonate

Members (18): AOC, CM-LOX1, CM-LOX2, CYP74A1, CYP74A2, CYP74A3, CYP74A4, LOC_Os12g37320, LOC_Os12g37350, OPR7, Os02g0110200, Os02g0194700, Os03g0179900, Os04g0447100, Os11g0546600, Os12g0559200, PLA2-I, PLA2-III